FLT1 (fms related receptor tyrosine kinase 1)
Homo sapiens, iPTMnet

Substrates (phosphorylation sites) (1):
- FLT1 (fms related receptor tyrosine kinase 1): Y1213 (HPRD); Y1242 (HPRD); Y1327 (HPRD); Y1333 (HPRD); Y1169 (neXtProt); Y1213 (neXtProt); Y1242 (neXtProt); Y1309 (neXtProt); Y1327 (neXtProt); Y1333 (neXtProt); Y794 (neXtProt); Y914 (neXtProt); Y1169 (SIGNOR); Y1213 (SIGNOR); Y1242 (SIGNOR); Y1327 (SIGNOR); Y1333 (SIGNOR); Y1169 (UniProt); Y1213 (UniProt); Y1242 (UniProt); Y1309 (UniProt); Y1327 (UniProt); Y1333 (UniProt); Y914 (UniProt); PMID 11513746, 9299537, 9722576, 12796773, 16946136, 11583921
